Water Pollutants
Homo sapiens, Comparative Toxicogenomics Database, MeSH D014873

Water Pollutants results in increased secretion of protein:
- IL1B, IL6, TNF (PMID 15526270)

Water Pollutants results in increased activity of protein:
- ESR1 (PMID 24425189)

Interactions in context:
- [Water Pollutants results in increased abundance of naphthenic acid] which results in increased expression of ATF3 mRNA (PMID 35259347)
- [Water Pollutants results in increased abundance of naphthenic acid] which results in increased expression of EGR1 mRNA (PMID 35259347)
- [Water Pollutants results in increased abundance of naphthenic acid] which results in increased expression of GDF15 mRNA (PMID 35259347)
- [Water Pollutants results in increased abundance of naphthenic acid] which results in increased secretion of GDF15 protein (PMID 35259347)
- 4-(5-(4-chlorophenyl)-3-(trifluoromethyl)-1H-pyrazol-1-yl)benzenesulfonamide affects the reaction [[Water Pollutants results in increased abundance of naphthenic acid] which results in increased expression of KLF4 mRNA] (PMID 35259347)
- [Water Pollutants results in increased abundance of naphthenic acid] which results in increased expression of KLF4 mRNA (PMID 35259347)
- [Water Pollutants results in increased abundance of naphthenic acid] which results in increased expression of NFKB1 mRNA (PMID 35259347)
- [Water Pollutants results in increased abundance of naphthenic acid] which results in increased expression of PTGS2 mRNA (PMID 35259347)
- [Water Pollutants results in increased abundance of naphthenic acid] which results in decreased expression of SP1 mRNA (PMID 35259347)
- 4-(5-(4-chlorophenyl)-3-(trifluoromethyl)-1H-pyrazol-1-yl)benzenesulfonamide inhibits the reaction [[Water Pollutants results in increased abundance of naphthenic acid] which results in increased expression of TP53 mRNA] (PMID 35259347)
- [Water Pollutants results in increased abundance of naphthenic acid] which results in increased expression of TP53 mRNA (PMID 35259347)

Effects on cell and tissue processes:
- 4-(5-(4-chlorophenyl)-3-(trifluoromethyl)-1H-pyrazol-1-yl)benzenesulfonamide inhibits the reaction [[[Water Pollutants results in increased abundance of naphthenic acid] which results in increased prostaglandin secretion] which results in increased secretion of Dinoprostone], in Trophoblasts, Cell Line, Transformed (PMID 35259347)
- [Water Pollutants results in increased abundance of naphthenic acid] which results in increased prostaglandin secretion, in Trophoblasts, Cell Line, Transformed (PMID 35259347)
- [[Water Pollutants results in increased abundance of naphthenic acid] which results in increased prostaglandin secretion] which results in increased secretion of Dinoprostone, in Trophoblasts, Cell Line, Transformed (PMID 35259347)
